Increased uncoordinated cardiac contraction leads to Heart failure
Key event relationship 3447, AOP-Wiki
Upstream event: Increased uncoordinated cardiac contraction
Downstream event: Heart failure

Part of:
- Inhibiton of L-Type Calcium Channels leading to heart failure via QT interval prolongation and Torsades de Pointes (TdP) (AOP 552)